Tricarboxylic acid cycle in Chloroflexus aggregans (strain MD-66 / DSM 9485)

Class: Carbohydrate metabolism

Sub-pathway: succinate from succinyl-CoA (ligase route)
Step 1 of 1: Succinate--CoA ligase [ADP-forming] subunit beta, gene sucC (Cagg_2086), UniProt B8GCC9, EC 6.2.1.5
  succinyl-CoA + ADP + phosphate => succinate + ATP + CoA [RHEA:17661]
  succinyl-CoA + GDP + phosphate => GTP + succinate + CoA [RHEA:22120]
  Cofactors: Mg(2+)
  Evidence for the pathway: by sequence model
